Reactions and enzymes of one metabolic pathway
- L-carnitine—corrinoid protein Co-methyltransferase (EC 2.1.1.383): L-carnitine + a [Co(I) quaternary-amine-specific corrinoid protein] = a [methyl-Co(III) quaternary-amine-specific corrinoid protein] + L-norcarnitine
   note: natural substrates, protein
   ids: MetaCyc RXN-22574; BRENDA BR53353
-  (EC 2.1.1.ic): [methyl-Co(III) quaternary-amine-specific corrinoid protein] + tetrahydrofolate = 5-methyltetrahydrofolate + [Co(I) quaternary-amine-specific corrinoid protein] + H+
   note: natural substrates, protein
   ids: MetaCyc RXN-21063
Gene names in square brackets are Swiss-Prot proteins with that EC number.

Pathway: L-carnitine degradation IV (MetaCyc pathway; reactions matched in BKMS-react)